Left side:
- beta-D-galactosyl-(1<->1)-sphing-4-enine [psychosine(1+)]: CHEBI:57934; formula C24H48NO7, charge 1; SMILES CCCCCCCCCCCCC/C=C/[C@@H](O)[C@@H]([NH3+])CO[C@@H]1O[C@H](CO)[C@H](O)[C@H](O)[C@H]1O
- H2O [water]: CHEBI:15377; formula H2O, charge 0; SMILES O
Right side:
- sphing-4-enine [sphingosine(1+)]: CHEBI:57756; formula C18H38NO2, charge 1; SMILES CCCCCCCCCCCCC/C=C/[C@@H](O)[C@@H]([NH3+])CO
- D-galactose [D-galactopyranose]: CHEBI:4139; formula C6H12O6, charge 0; SMILES OC[C@H]1OC(O)[C@H](O)[C@@H](O)[C@H]1O
Reaction SMILES (left to right): CCCCCCCCCCCCC/C=C/[C@@H](O)[C@@H]([NH3+])CO[C@@H]1O[C@H](CO)[C@H](O)[C@H](O)[C@H]1O.[H]O[H]>>CCCCCCCCCCCCC/C=C/[C@@H](O)[C@@H]([NH3+])CO.OC[C@H]1OC(O)[C@H](O)[C@@H](O)[C@H]1O
Status: approved, chemically balanced.

Enzymes curated in Swiss-Prot (11 proteins, 10 organisms):
- Homo sapiens (Human): GALC, Galactocerebrosidase (P54803; physiological direction left-to-right; experimental; PMID:8399327); GBA3, Cytosolic beta-glucosidase (Q9H227; physiological direction left-to-right; experimental; PMID:17595169)
- Canis lupus familiaris (Dog) (Canis familiaris): GALC, Galactocerebrosidase (P54804; physiological direction left-to-right; by similarity)
- Cavia porcellus (Guinea pig): Gba3, Cytosolic beta-glucosidase (P97265; physiological direction left-to-right; by similarity)
- Danio rerio (Zebrafish) (Brachydanio rerio): galc, Galactocerebrosidase (Q5SNX7; physiological direction left-to-right; by similarity)
- Macaca mulatta (Rhesus macaque): GALC, Galactocerebrosidase (O02791; physiological direction left-to-right; by similarity)
- Mus musculus (Mouse): Galc, Galactocerebrosidase (P54818; physiological direction left-to-right; by similarity)
- Pongo abelii (Sumatran orangutan) (Pongo pygmaeus abelii): GBA3, Cytosolic beta-glucosidase (Q5RF65; physiological direction left-to-right; by similarity)
- Salmo salar (Atlantic salmon): galc, Galactocerebrosidase (B5X3C1; physiological direction left-to-right; by similarity)
- Xenopus laevis (African clawed frog): galc, Galactocerebrosidase (Q498K0; physiological direction left-to-right; by similarity)
- Xenopus tropicalis (Western clawed frog) (Silurana tropicalis): galc, Galactocerebrosidase (Q0VA39; physiological direction left-to-right; by similarity)

Literature: PMID:17595169, PMID:8399327

These participants make up RHEA:43908: beta-D-galactosyl-(1<->1)-sphing-4-enine + H2O = sphing-4-enine + D-galactose
Specific form of: a D-galactosylceramide + H2O = an N-acyl-sphingoid base + D-galactose (RHEA:43412)
